SLC22A5, solute carrier family 22 (organic cation/carnitine transporter), member 5 (Macaca mulatta)
============================================================

Lipid-related gene in the LIPID MAPS Proteome Database (LMP014844). Gene ID 707590. UniProt F7ERN1.

Alternate names: solute carrier family 22 (organic cation/carnitine transporter), member 5;
Map Location: chromosome:6
GO function: carnitine transmembrane transporter activity (IEA)
GO process: positive regulation of intestinal epithelial structure maintenance (IEA); quorum sensing involved in interaction with host (IEA); sodium-dependent organic cation transport (IEA)
GO component: apical plasma membrane (IEA); brush border membrane (IEA); extracellular vesicular exosome (IEA); integral component of membrane (IEA)
Domains: General substrate transporter; MFS_dom_general_subst_transpt; Major facilitator superfamily domain; Organic cation transport protein; Sugar transporter, conserved site